A biochemical reaction

[Equation]
2 Malonyl-CoA + H2O <=> 3-Oxoglutarate + 2 CoA + CO2

[Compounds]
* H2O (C00001, H2O)
* CoA (C00010, C21H36N7O16P3S)
* CO2 (C00011, CO2)
* Malonyl-CoA (C00083, C24H38N7O19P3S)
* 3-Oxoglutarate (C23054)

[Pathways]
* Tropane, piperidine and pyridine alkaloid biosynthesis (map00960)
* Biosynthesis of secondary metabolites (map01110)

The reaction described above: malonyl-CoA:malonyl-CoA malonyltransferase (3-oxoglutarate-forming)
KEGG reaction R13516

[Enzymes]
* 3-oxoglutarate synthase (EC 2.3.1.333)

[Orthologs]
* 3-oxoglutarate synthase (K28318)
